Biosynthesis of collinomycin in Streptomyces collinus

Organism: Streptomyces collinus (NCBI taxon 42684)
Biosynthetic class: PKS
Locus: AF293355.2
Annotation: completeness unknown, quality questionable.

Compounds
collinomycin: C27H20O12, 536.0955 Da; SMILES COC(=O)C1=CC2=CC(CCC3=CC4=C(O3)C(=O)C3=C(O)C(OC)=CC(OC)=C3C4=O)=C(O)C(O)=C2C(=O)O1; bioactivity: antibacterial; database ids npatlas:NPA011658

Genes, in cluster order
rubI (AAM97372.1; 517 aa, + strand): RubI. predicted role: biosynthetic, additional
rubJ (AAM97360.1; 257 aa, + strand): RubJ. predicted role: biosynthetic, additional; domain order PKS_KR
rubK (AAM97361.1; 279 aa, + strand): RubK. predicted role: biosynthetic, additional; domains PF07366
rubL (AAM97362.1; 555 aa, + strand): RubL. predicted role: biosynthetic, additional
rubM (AAM97363.1; 162 aa, - strand): RubM. predicted role: regulatory
rubN (AAM97364.1; 518 aa, + strand): RubN. predicted role: biosynthetic, additional
rubO (AAM97365.1; 475 aa, + strand): RubO. predicted role: biosynthetic, additional
rubP (AAM97366.1; 525 aa, - strand): RubP. predicted role: biosynthetic, additional
rubQ (AAM97373.1; 148 aa, + strand): RubQ
rubW (AAM97367.1; 177 aa, + strand): RubW
rubR (AAM97368.1; 623 aa, + strand): RubR. predicted role: biosynthetic, additional; domains GATase_7, Asn_synthase
rubS (AAM97369.1; 661 aa, + strand): RubS. predicted role: regulatory
rubE (AAG03065.2; 123 aa, + strand): putative cyclaseI. predicted role: biosynthetic, additional
rubD (AAG03066.1; 143 aa, + strand): putative cyclase II
rubA (AAG03067.1; 428 aa, + strand): ketosynthase alpha subunit. predicted role: biosynthetic; domain order PKS_KS(Iterative-KS)
rubB (AAG03068.1; 422 aa, + strand): ketosynthase beta subunit. predicted role: biosynthetic; domain order PKS_KS(Iterative-KS)
rubC (AAG03069.1; 87 aa, + strand): acyl carrier protein. predicted role: biosynthetic, additional; domain order PKS_PP
rubF (AAG03070.2; 398 aa, + strand): RubF. predicted role: biosynthetic, additional; domain order Polyketide_cyc - PKS_KR
rubG (AAG03071.1; 249 aa, + strand): putative reductase. predicted role: biosynthetic, additional; domain order PKS_KR
rubH (AAG03072.1; 108 aa, + strand): hypthetical protein
rubT (AAM97374.1; 117 aa, + strand): RubT
rubU (AAM97370.1; 419 aa, + strand): RubU. predicted role: biosynthetic, additional; domains p450
AAM97375.1 (279 aa, + strand): hypothetical protein. predicted role: other
AAM97376.1 (500 aa, + strand): putative transporter. predicted role: transport
AAM97371.1 (393 aa, + strand): DNA methylase

References: PMID 11372781, doi:10.1007/BF00596449